Curated lipid reactions of one Saccharomyces cerevisiae S288c enzyme (SwissLipids):

- ergosterol + Fatty acyl-CoA => ergosteryl ester + CoA [RHEA:33484]
- 5alpha-cholesta-8,24-dien-3beta-ol + Fatty acyl-CoA => CoA + zymosterol ester [RHEA:41477]

Name of this entry: ARE2 (Sterol O-acyltransferase 2, P53629), Saccharomyces cerevisiae S288c.